BMPR2
Type: protein
Organism: Homo sapiens
Identifier: Q13873
Protein name: Bone morphogenetic protein receptor type-2

Curated causal relations that act on it:
- BMP15 (Bone morphogenetic protein 15) up-regulates BMPR2 by binding; target in BMPR1A/1B/2.
  Evidence (PMID 16446785; Homo sapiens, ovary): Here we have performed a detailed in situ hybridization analysis of the spatial and temporal expression patterns of the bmp ligands (bmp-2, -3, -3b, -4, -6, -7, -15), receptors (bmpr-ia, -ib, -ii), and bmp antagonist, follistatin, in rat ovaries over the normal estrous cycle.
- BMP2 (Bone morphogenetic protein 2) up-regulates the activity of BMPR2 by binding; target in BMPR1A/1B/2.
  Evidence (PMID 7791754; Chlorocebus aethiops): Under our assay conditions, bmp-2 binds better to bmpr-ii in combination with actr-i or bmpr-ib than in combination with bmpr-ia
- BMP2 (Bone morphogenetic protein 2) up-regulates BMPR2 by binding; target in BMPR1A/1B/2.
  Evidence (PMID 7791754; Homo sapiens): Bmpr-ii is a transmembrane serine/threonine kinase that binds bmp-2 and bmp-7 in association with multiple type i receptors, including bmpr-ia/brk1, bmpr-ib, and actr-i, which is also an activin type i receptor.
- BMP4 (Bone morphogenetic protein 4) up-regulates BMPR2 by binding; target in BMPR1A/1B/2.
  Evidence (PMID 7673243; Homo sapiens): We have isolated a cdna encoding a novel transmembrane serine/threonine kinase from human skin fibroblasts which we demonstrate here to be a type ii receptor that binds bmp-4. This receptor (brk-3) is distantly related to other known type ii receptors and is distinguished from them by an extremely long carboxyl-terminal sequence following the intracellular kinase domain.
  Evidence (PMID 8006002; Homo sapiens): Bmp-4 bound to alk-3 and alk-6 efficiently
- BMP7 (Bone morphogenetic protein 7) up-regulates BMPR2 by binding; target in BMPR1A/1B/2.
  Evidence (PMID 7644468; Homo sapiens): In transfected cos-1 cells, osteogenic protein (op)-1/bmp-7, and less efficiently bmp-4, bound to bmpr-ii. Bmpr-ii bound ligands only weakly alone, but the binding was facilitated by the presence of previously identified type i receptors for bmps. Binding of op-1/bmp-7 to bmpr-ii was also observed in nontransfected cell lines. Moreover, a transcriptional activation signal was transduced by bmpr-ii in the presence of type i receptors after stimulation by op-1/bmp-7.
- BMPR1A (Bone morphogenetic protein receptor type-1A) up-regulates BMPR2 by binding.
  Evidence (PMID 10712517; Mus musculus): Using several complementary approaches, we investigated the formation of homomeric and heteromeric complexes between the two known bmp type i receptors
- GDF6 (Growth/differentiation factor 6) up-regulates BMPR2 by binding; target in BMPR1A/1B/2.
  Evidence (PMID 16049014; Homo sapiens): We found that transfection of small hairpin rna for bmprii and actriia in mc3t3 cells suppressed the signaling of gdf6, gdf7, and bmp10. Thus, the present approach provides a genomic paradigm for matching paralogous polypeptide ligands with a limited number of evolutionarily related receptors capable of activating specific downstream smad proteins.
- CTDNEP1 (CTD nuclear envelope phosphatase 1) down-regulates BMPR2 by binding.
  Evidence (PMID 17141153; Homo sapiens): We show that dullard promotes the ubiquitin-mediated proteosomal degradation of bmp receptors
- NOG (Noggin) down-regulates the activity of BMPR2 by binding; target in BMPR1A/1B/2.
  Evidence (PMID 22298955; Homo sapiens, osteoblast, bone; Create trimers (2 typeII and 1 typeI) with serine/threonine kinase function): Noggin binds the domain that is re-quired for bmp-7 to interact with bmp type i and type ii receptors.Noggin Inhibits bmp by blocking the molecular interfaces of the binding epitopes for both type i and type ii receptors (pmid 12478285)
  Evidence (PMID 12478285; Gallus gallus; Create trimers (2 typeII and 1 typeI) with serine/threonine kinase function): Noggin binds the domain that is re-quired for bmp-7 to interact with bmp type i and type ii receptors (PMID 22298955). Noggin Inhibits bmp by blocking the molecular interfaces of the binding epitopes for both type i and type ii receptors
- SMURF (protein family: SMURF2, SMURF1) down-regulates BMPR2 by ubiquitination.
  Evidence (PMID 22298955; Homo sapiens; inferred from 70% family members): Smurf1 and smurf2 are e3 ubiquitin ligases known to suppress tgf-beta signaling through degra-dation of smads and receptors for tgf-beta and bmps.
- SMURF1 (E3 ubiquitin-protein ligase SMURF1) down-regulates BMPR2 by ubiquitination.
  Evidence (PMID 22298955; Homo sapiens): Smurf1 and smurf2 are e3 ubiquitin ligases known to suppress tgf-beta signaling through degradation of smads and receptors for tgf-beta and bmps.
  Evidence (PMID 17317136; Homo sapiens): Smurf1 and smurf2 are e3 ubiquitin ligases known to suppress tgf-beta signaling through degradation of smads and receptors for tgf-beta and bmps.
- SMURF2 (E3 ubiquitin-protein ligase SMURF2) down-regulates BMPR2 by ubiquitination.
  Evidence (PMID 22298955; Homo sapiens): Smurf1 and smurf2 are e3 ubiquitin ligases known to suppress tgf-beta signaling through degra-dation of smads and receptors for tgf-beta and bmps.